meis2b (ZFIN:ZDB-GENE-000210-23)
Organism: Danio rerio
Type: Gene Ontology causal activity model

Annotated activities:
- meis2b acts causally upstream of or within heart development [mutant phenotype: PMID 22981225]
- meis2b acts causally upstream of or within heart looping [mutant phenotype: PMID 22981225]
- meis2b acts causally upstream of or within cardiac atrium morphogenesis [mutant phenotype: PMID 29762122]